Effects of chitin synthesis inhibitor treatment on Lepeophtheirus salmonis (Copepoda, Caligidae) larvae
Effects of chitin synthesis inhibitor treatment on Lepeophtheirus salmonis (Copepoda, Caligidae) larvae. Hulda María Harðardóttir, et al. PLoS One. 2019;14(9):e0222520. PMC6756749, F1

The chitin pathway is obtained from the amino sugar and nucleotide sugar metabolism (KEGG PATHWAY: map00520).

Possible Homo sapiens genes, matched automatically to the figure's text: LYST, GFPT1
